# AB hydrolase superfamily, Lipase
Organism: Homo sapiens
Source: UniProt family, family

Members (22):
1. BPHL, DAGLA, DAGLB, LCAT, LIPA, LIPC, LIPF, LIPG, LIPH, LIPI, LIPJ, LIPK, LIPM, LIPN, LPL, PLA1A, PLA2G15, PLA2G7, PNLIP, PNLIPRP1, PNLIPRP2, PNLIPRP3